Acetogenins
Homo sapiens, Comparative Toxicogenomics Database, MeSH D054378

Acetogenins results in decreased expression of protein:
- HES1 (PMID 28416750)

Acetogenins results in increased expression of protein:
- NOTCH2 (PMID 28416750)

Interactions in context:
- NOTCH2 protein results in increased susceptibility to Acetogenins (PMID 28416750)

Effects on cell and tissue processes:
- Acetogenins results in increased negative regulation of mitotic cell cycle, in Cell Line, Tumor (PMID 28416750)
- Acetogenins results in increased positive regulation of apoptotic process, in Cell Line, Tumor (PMID 28416750)
